MNXR161812: Phospholipid: diacylglycerol acyltransferase (18:1(9Z)/16:1(9Z)/16:1(9Z))

Reaction: Phosphatidylethanolamine(16:0/16:1(9Z)) + 1,2-Diacyl-sn-glycerol (1-(9Z)-octadecenoyl,2-(9Z)-hexadecenoyl, 18:1(9Z)/16:1(9Z)) = Triacylglycerol (18:1(9Z)/16:1(9Z)/16:1(9Z)) + 1-hexadecanoyl-sn-glycero-3-phosphoethanolamine
Not balanced or not checked.
Compounds:
- Phosphatidylethanolamine(16:0/16:1(9Z)) (MNXM1093846; biggM:pe1601619Z)
- 1,2-Diacyl-sn-glycerol (1-(9Z)-octadecenoyl,2-(9Z)-hexadecenoyl, 18:1(9Z)/16:1(9Z)) (MNXM147343; biggM:12dgr1819Z1619Z)
- Triacylglycerol (18:1(9Z)/16:1(9Z)/16:1(9Z)) (MNXM1094216; biggM:tag1819Z1619Z1619Z)
- 1-hexadecanoyl-sn-glycero-3-phosphoethanolamine (MNXM32511; chebi:73004), C21H44NO7P, charge 0, SMILES CCCCCCCCCCCCCCCC(=O)OC[C@@H](O)COP(=O)([O-])OCC[NH3+]

The same reaction in each source database:
- BiGG PLDAGAT_OLE_HDE_HDE_PE_10_c (Phospholipid: diacylglycerol acyltransferase (18:1(9Z)/16:1(9Z)/16:1(9Z))): 1-Acyl-sn-glycero-3-phosphoethanolamine (n-C16:0) + Triacylglycerol (18:1(9Z)/16:1(9Z)/16:1(9Z)) = 1,2-Diacyl-sn-glycerol (1-(9Z)-octadecenoyl,2-(9Z)-hexadecenoyl, 18:1(9Z)/16:1(9Z)) + Phosphatidylethanolamine(16:0/16:1(9Z))
